MNXR155576: Diacylglycerol Kinase(C18:1,C18:2)

Reaction: Diacylglycerol(plasmodium,C18:1,C18:2) + ATP = Phosphatidic acid(plasmodium,C18:1,C18:2) + ADP
Not balanced or not checked.
Compounds:
- Diacylglycerol(plasmodium,C18:1,C18:2) (MNXM1092776; biggM:dag_pf_18_1_18_2)
- ATP (MNXM3; chebi:30616), C10H12N5O13P3, charge -4, SMILES NC1=NC=NC2=C1N=CN2[C@@H]1O[C@H](COP(=O)([O-])OP(=O)([O-])OP(=O)([O-])[O-])[C@@H](O)[C@H]1O
- Phosphatidic acid(plasmodium,C18:1,C18:2) (MNXM1093604; biggM:pa_pf_18_1_18_2)
- ADP (MNXM40333; chebi:456216), C10H12N5O10P2, charge -3, SMILES NC1=NC=NC2=C1N=CN2[C@@H]1O[C@H](COP(=O)([O-])OP(=O)([O-])[O-])[C@@H](O)[C@H]1O

The same reaction in each source database:
- BiGG DAGK_18_1_18_2 (Diacylglycerol Kinase(C18:1,C18:2)): ADP C10H12N5O10P2 + H+ + Phosphatidic acid(plasmodium,C18:1,C18:2) = ATP C10H12N5O13P3 + Diacylglycerol(plasmodium,C18:1,C18:2)
